ginsenoside Rh2 (cpd23240) in ModelSEED biochemistry

formula C36H62O8, charge 0, mass 622.0; SMILES CC(C)=CCCC(C)(O)[C@H]1CC[C@]2(C)[C@@H]1[C@H](O)C[C@@H]1[C@@]3(C)CC[C@H](O[C@@H]4O[C@H](CO)[C@@H](O)[C@H](O)[C@H]4O)C(C)(C)[C@@H]3CC[C@]12C; InChIKey CKUVNOCSBYYHIS-IRFFNABBSA-N

Synonyms: (20S)-ginsenoside Rh2; (3beta,12beta)-12,20-dihydroxydammar-24-en-3-yl beta-D-glucopyranoside

MetaCyc CPD-12104

Formed in:
- H2O + 20(S)-ginsenoside Rg3 <=> beta-D-Glucose + ginsenoside Rh2 (rxn21431, EC 2.3.1.-)
- UDP-glucose + Protopanaxadiol <=> UDP + H+ + ginsenoside Rh2 (rxn42926, EC 2.4.1.dt)
- H2O + 20(S)-ginsenoside Rg3 => D-Glucose + ginsenoside Rh2 (rxn48498)
Consumed in:
- UDP-glucose + ginsenoside Rh2 <=> UDP + H+ + ginsenoside F2 (rxn45214)
- UDP-glucose + ginsenoside Rh2 <=> UDP + H+ + 20(S)-ginsenoside Rg3 (rxn45220)
- H2O + ginsenoside Rh2 => D-Glucose + Protopanaxadiol (rxn48212)